Oxidative stress and cellular pathways of asthma and inflammation: Therapeutic strategies and pharmacological targets
Oxidative stress and cellular pathways of asthma and inflammation: Therapeutic strategies and pharmacological targets. Vikas Mishra, et al. Pharmacol Ther. ;181:169-182. PMC5743757, F1

TLRs differentially recruit specific sets of TIR domain-containing adaptor molecules like MyD88, TRIF, TIRAP/MAL, or TRAM. The MyD88-dependent pathway is utilized by all TLRs except TLR3, where TLR1-2 dimers, TLR2-6 dimers, or TLR5 and TLR4 self-dimerization lead to the activation of NF-κB and MAPKs for the induction of inflammatory cytokine genes. TLR3 utilizes TRIF adapter molecules and leads to the activation of IRF3, NF-κB, and MAPKs for induction of type I IFNs and inflammatory cytokine genes.

Candidate Homo sapiens genes, from OCR of the figure and alias matching: LBP, CD14, TIRAP, TLR3, TLR2, TLR6, TLR5, TLR4, TLR7, TLR8, TLR9
